1,3,5,6-tetrahydroxyxanthone
Rattus norvegicus, Comparative Toxicogenomics Database, MeSH C528657

Effects on cell and tissue processes:
- 1,3,5,6-tetrahydroxyxanthone results in decreased calcium ion homeostasis, in Urine (PMID 31377058)
- [1,3,5,6-tetrahydroxyxanthone results in decreased calcium ion homeostasis] which results in decreased abundance of Calcium, in Urine (PMID 31377058)
- 1,3,5,6-tetrahydroxyxanthone results in decreased chloride ion homeostasis, in Urine (PMID 31377058)
- [1,3,5,6-tetrahydroxyxanthone results in decreased chloride ion homeostasis] which results in increased abundance of Chlorine, in Urine (PMID 31377058)
- Hydrochlorothiazide promotes the reaction [1,3,5,6-tetrahydroxyxanthone results in decreased chloride ion homeostasis], in Urine (PMID 31377058)
- Hydrochlorothiazide promotes the reaction [[1,3,5,6-tetrahydroxyxanthone results in decreased chloride ion homeostasis] which results in increased abundance of Chlorine], in Urine (PMID 31377058)
- NG-Nitroarginine Methyl Ester promotes the reaction [1,3,5,6-tetrahydroxyxanthone results in decreased chloride ion homeostasis], in Urine (PMID 31377058)
- NG-Nitroarginine Methyl Ester promotes the reaction [[1,3,5,6-tetrahydroxyxanthone results in decreased chloride ion homeostasis] which results in increased abundance of Chlorine], in Urine (PMID 31377058)
- 1,3,5,6-tetrahydroxyxanthone results in increased positive regulation of renal sodium excretion, in Urine (PMID 31377058)
- Amiloride inhibits the reaction [1,3,5,6-tetrahydroxyxanthone results in increased positive regulation of renal sodium excretion], in Urine (PMID 31377058)
- Amiloride promotes the reaction [1,3,5,6-tetrahydroxyxanthone results in increased positive regulation of renal sodium excretion], in Urine (PMID 31377058)
- NG-Nitroarginine Methyl Ester promotes the reaction [1,3,5,6-tetrahydroxyxanthone results in increased positive regulation of renal sodium excretion], in Urine (PMID 31377058)
- 1,3,5,6-tetrahydroxyxanthone results in increased positive regulation of urine volume, in Urine (PMID 31377058)
- Furosemide promotes the reaction [1,3,5,6-tetrahydroxyxanthone results in increased positive regulation of urine volume], in Urine (PMID 31377058)
- Hydrochlorothiazide promotes the reaction [1,3,5,6-tetrahydroxyxanthone results in increased positive regulation of urine volume], in Urine (PMID 31377058)
- NG-Nitroarginine Methyl Ester promotes the reaction [1,3,5,6-tetrahydroxyxanthone results in increased positive regulation of urine volume], in Urine (PMID 31377058)
- 1,3,5,6-tetrahydroxyxanthone results in increased renal potassium excretion, in Urine (PMID 31377058)
- Amiloride inhibits the reaction [1,3,5,6-tetrahydroxyxanthone results in increased renal potassium excretion], in Urine (PMID 31377058)
